Ligand: [Sar1, D-Ala12]galanin(1-16)
Type: peptide

Targets:
- GAL1 receptor [GALR1] (agonist; pIC50 9.4; human; PMID 11491429)
- GAL2 receptor [Galr2] (agonist; pIC50 8.8; rat; PMID 11481429)